MNXR155403: Glucuronidation of cerivastatin-M1

Reaction: UDP + Cerivastatin-M1-glucuronide = UDP-alpha-D-glucuronate + Cerivastatin-M1
Mass and charge balanced.
Compounds:
- UDP (MNXM1102128; chebi:58223), C9H11N2O12P2, charge -3, SMILES O=C1C=CN([C@@H]2O[C@H](COP(=O)([O-])OP(=O)([O-])[O-])[C@@H](O)[C@H]2O)C(=O)N1
- Cerivastatin-M1-glucuronide (MNXM744673; biggM:cvm1gluc), C30H37FNNaO11, charge 0, SMILES CC(C)C1=NC(C(C)C)=C(COC2OC(C(=O)O)C(O)C(O)C2O)C(C2=CC=C(F)C=C2)=C1/C=C/C(O)CC(O)C(=O)O[Na]
- UDP-alpha-D-glucuronate (MNXM1104890; chebi:58052), C15H19N2O18P2, charge -3, SMILES O=C1C=CN([C@@H]2O[C@H](COP(=O)([O-])OP(=O)([O-])O[C@H]3O[C@H](C(=O)[O-])[C@@H](O)[C@H](O)[C@H]3O)[C@@H](O)[C@H]2O)C(=O)N1
- Cerivastatin-M1 (MNXM744666; biggM:crvsm1), C24H29FNNaO5, charge 0, SMILES CC(C)C1=NC(C(C)C)=C(/C=C/C(O)CC(O)C(=O)O[Na])C(C2=CC=C(F)C=C2)=C1CO

The same reaction in each source database:
- BiGG CVM1GLUChc (Glucuronidation of cerivastatin-M1): H+ + UDP C9H11N2O12P2 + Cerivastatin-M1-glucuronide = UDP-D-glucuronate + Cerivastatin-M1
